Organism: Oryza sativa

Steps in order:

Step 1: Binding of RFC
Equation: RNA primer:origin duplex:DNA primer + RFC heteropentamer => RFC heteropentamer:RNA primer:DNA primer:origin duplex
Location: nucleoplasm
Where:
  RNA primer:origin duplex:DNA primer = complex of DNA primer, RNA primer:origin duplex:DNA polymerase alpha:primase complex
  RNA primer:origin duplex:DNA polymerase alpha:primase complex = complex of RNA primer, origin of replication, DNA polymerase alpha:primase
  DNA polymerase alpha:primase = complex of POLA1 (Os01g0868300), POLA2 (Os12g0242900), POLA3 (Os07g0406800), POLA4 (Os05g0358200)
  RFC heteropentamer = complex of RFC1, RFC2, RFC3, RFC4, RFC5
  RFC heteropentamer:RNA primer:DNA primer:origin duplex = complex of RFC heteropentamer, RNA primer:origin duplex:DNA primer
Follows, from another pathway: Synthesis of 20 nucelotide primer at origin
Followed by: step 2

Step 2: Formation of sliding clamp
Equation: RFC heteropentamer:RNA primer:DNA primer:origin duplex + PCNA homotrimer + ATP => ADP + RFC heteropentamer:RNA primer:DNA primer:origin duplex:PCNA homotrimer
Location: nucleoplasm
Where:
  PCNA homotrimer = complex of 3 PCNA (Os02g0805200)
  RFC heteropentamer:RNA primer:DNA primer:origin duplex:PCNA homotrimer = complex of RFC heteropentamer, RNA primer:origin duplex:DNA primer, PCNA homotrimer
Followed by: step 3

Step 3: Dissociation of RFC after sliding clamp formation
Equation: RFC heteropentamer:RNA primer:DNA primer:origin duplex:PCNA homotrimer => RFC heteropentamer + RNA primer:DNA primer:origin duplex:PCNA homotrimer
Location: nucleoplasm
Where:
  RNA primer:DNA primer:origin duplex:PCNA homotrimer = complex of RNA primer:origin duplex:DNA primer, PCNA homotrimer
Followed by: step 4

Step 4: Formation of Processive complex
Equation: RNA primer:DNA primer:origin duplex:PCNA homotrimer + DNA polymerase delta tetramer => Processive complex
Location: nucleoplasm
Where:
  DNA polymerase delta tetramer = complex of POLD1, POLD2, POLD3 (Os01g0204000), POLD4 (Os09g0520100)
  Processive complex = complex of DNA polymerase delta tetramer, RNA primer:DNA primer:origin duplex:PCNA homotrimer
Leads on, in another pathway, to: Formation of Okazaki fragments

Genes (14): Os01g0204000, Os01g0868300, Os02g0805200, Os05g0358200, Os07g0406800, Os09g0520100, Os12g0242900, POLD1, POLD2, RFC1, RFC2, RFC3, RFC4, RFC5

These steps make up the pathway: Leading strand synthesis
Plant Reactome R-OSA-9675815

Part of: DNA strand Elongation

The POLD with the processive complex synthesize DNA in a continuous manner during leading strand synthesis. The largest subunit (POLD1) contains the polymerase and exonuclease activity, while the other subunits are involved in complex stabilization and interactions with PCNA. The 3' to 5' exonuclease proofreading ability of pol delta removes the misincorporated nucleotides (Schultz et al., 2007).
References, PMID: 12242007, 14756303, 11851910, 17556508, 29971074